(S)-3-hydroxy-3-methylglutaryl-CoA degradation in Bos taurus (Bovine)

Class: Metabolic intermediate metabolism

Sub-pathway: acetoacetate from (S)-3-hydroxy-3-methylglutaryl-CoA
Step 1 of 1: Hydroxymethylglutaryl-CoA lyase, mitochondrial, gene HMGCL, UniProt Q29448, EC 4.1.3.4
  (3S)-3-hydroxy-3-methylglutaryl-CoA = acetoacetate + acetyl-CoA [RHEA:24404]
  Location: Mitochondrion matrix. Peroxisome
  Function: Mitochondrial 3-hydroxy-3-methylglutaryl-CoA lyase that catalyzes a cation-dependent cleavage of (S)-3-hydroxy-3-methylglutaryl-CoA into acetyl-CoA and acetoacetate, a key step in ketogenesis. Terminal step in leucine catabolism. Ketone bodies (beta-hydroxybutyrate, acetoacetate and acetone) are essential as an alternative source of energy to glucose, as lipid precursors and as regulators of metabolism.
